Stizolobinate (cpd03601) in ModelSEED biochemistry

formula C9H8NO6, charge -1, mass 226.0; SMILES [NH3+][C@@H](Cc1ccc(C(=O)[O-])oc1=O)C(=O)[O-]; InChIKey GHFJNBYZGVNAOV-YFKPBYRVSA-M

Synonyms: Stizolobinic acid

KEGG C06048; MetaCyc CPD-13903

Formed in:
- 5-(L-Alanin-3-yl)-2-hydroxy-cis,cis-muconate 6-semialdehyde + Acceptor <=> Stizolobinate + Donor-H2 (rxn48362)
Consumed in:
- NADH + H+ + Stizolobinate => NAD + 5-(L-Alanin-3-yl)-2-hydroxy-cis,cis-muconate 6-semialdehyde (rxn03155, EC 1.13.11.30)
- NADPH + H+ + Stizolobinate => NADP + 5-(L-Alanin-3-yl)-2-hydroxy-cis,cis-muconate 6-semialdehyde (rxn03156, EC 1.13.11.30)
- 2 H+ + Stizolobinate => 5-(L-Alanin-3-yl)-2-hydroxy-cis,cis-muconate 6-semialdehyde (rxn23206)